Organism: Homo sapiens
Category: Metabolite Pathway / Metabolic

Summary:
Enprofylline is a drug that is not metabolized by the human body as determined by current research and biotransformer analysis. Enprofylline passes through the liver and is then excreted from the body mainly through the kidney.

Proteins:
Solute carrier organic anion transporter family member 1B1 (SLCO1B1, Q9Y6L6)

Compounds and other labels in the diagram:
Enprofylline; Liver

References:
PMID 29126136, PMID 10358072, PMID 10601278, PMID 10644574

Pathway: Enprofylline Drug Metabolism (SMP0130730)